Pathway figure: Main therapeutic targets along the BCR signaling pathway in CLL cells
Paper: Novel Agents and Emerging Strategies for Targeting the B-Cell Receptor Pathway in CLL. Dimitar G. Efremov, et al. Mediterr J Hematol Infect Dis. 2012;4(1):e2012067. PMC3499997, F2
Automatic matches of the figure's words to Homo sapiens gene names (unchecked): BCR, CD22, LYN, BTK, SYK, PLCG2, BLNK, PTPN22
Automatic matches of the figure's words to Mus musculus gene names (unchecked): Bcr, Cd22, Lyn, Btk, Syk, Plcg2, Blnk, ras, Ptpn22

Caption: Main therapeutic targets along the BCR signaling pathway in CLL cells. Aggregation of the BCR by antigen induces the phosphorylation of the ITAMs within the cytoplasmic tails of the Ig-α/Ig-β heterodimer. Phosphorylation of the ITAMs is mediated by LYN or other members of the SRC family kinases. SYK is subsequently recruited to the phosphorylated ITAMs and activated by a multistep process that involves phosphorylation by SRC family kinases and trans-autophosphorylation. SYK further propagates the signal by phosphorylating and recruiting several signaling intermediates, such as BLNK, BCAP, VAV, SHC and PI3K. Recruitment of PI3K leads to the production of phosphatidylinositol-3,4,5-triphosphate (PIP3) and subsequent BTK and AKT activation. SYK and BTK then activate PLCγ2, which produces the second messengers inositol-1,4,5-triphosphate (IP3) and diacylglycerol (DAG). These second messengers induce the release of intracellular Ca2+ and activate PKC, which then activate the transcription factors NF-κB and NFAT. PKC also induces the expression of the phosphatase PTPN22, which dephosphorylates and inactivates LYN. This event prevents LYN-mediated recruitment and activation of the phosphatase SHIP, which is a key negative regulator of the PI3K/AKT pathway. In the absence of active SHIP, AKT continues to be activated by PIP3, resulting in amplification of the BCR survival signal. BCR signaling molecules that have been studied as potential therapeutic targets in CLL are depicted in grey.
